Ortholog: oxalyl-CoA decarboxylase
KEGG ortholog K01577
Symbol: oxc
EC: 4.1.1.8

Reactions catalysed
Oxalyl-CoA <=> Formyl-CoA + CO2 (R01908)

Pathways
Glyoxylate and dicarboxylate metabolism (map00630)
Metabolic pathways (map01100)

Functional classification
Enzymes > 4. Lyases > 4.1  Carbon-carbon lyases > 4.1.1  Carboxy-lyases > 4.1.1.8  oxalyl-CoA decarboxylase

Genes in model organisms
Escherichia coli K-12 MG1655: oxc
Mycobacterium tuberculosis H37Rv: oxcA

Cross-references
COG: COG0028
GO: 0008949

References
Lung HY et al. Molecular cloning, DNA sequence, and gene expression of the oxalyl-coenzyme A decarboxylase gene, oxc, from the bacterium Oxalobacter formigenes. J Bacteriol 176:2468-72 (1994) PMID:8157618
Berthold CL et al. Structural basis for activation of the thiamin diphosphate-dependent enzyme oxalyl-CoA decarboxylase by adenosine diphosphate. J Biol Chem 280:41645-54 (2005) doi:10.1074/jbc.M509921200
